# L-Homoserine
Organism: Mus musculus

Receptors in cell-cell communication lists:
Slc43a1 (Large neutral amino acids transporter small subunit 3): listed by MEBOCOST; metabolite transporter